Cldn6 (MGI:MGI:1859284)
Organism: Mus musculus
Type: Gene Ontology causal activity model

Annotated activities:
- Cldn6 acts causally upstream of or within cell-cell junction organization [PMID 17130295]
Other statements:
- Cldn6 (located in bicellular tight junction (part of reticular membrane; overlaps cochlear outer hair cell)) [PMID 17130295]
- Cldn6 (located in plasma membrane) [PMID 12060405]